# Nucleotide synthesis and processing

Organism: Homo sapiens
Source: MitoCarta3.0 (Rath et al. 2021, PMID:33174596)

Members (24):
- AK2 (adenylate kinase 2): (intermembrane space)
- AK3 (adenylate kinase 3): (matrix)
- AK4 (adenylate kinase 4): (matrix)
- CMPK2 (cytidine/uridine monophosphate kinase 2): (matrix)
- DGUOK (deoxyguanosine kinase): (matrix)
- DHODH (dihydroorotate dehydrogenase (quinone)): (inner membrane)
- DTYMK (deoxythymidylate kinase): (matrix)
- DUT (deoxyuridine triphosphatase): (matrix)
- FHIT (fragile histidine triad diadenosine triphosphatase): (matrix)
- GUK1 (guanylate kinase 1): (matrix)
- HINT1 (histidine triad nucleotide binding protein 1)
- NME3 (NME/NM23 nucleoside diphosphate kinase 3): (outer membrane)
- NME4 (NME/NM23 nucleoside diphosphate kinase 4): (inner membrane)
- NME6 (NME/NM23 nucleoside diphosphate kinase 6): (matrix)
- NT5DC2 (5'-nucleotidase domain containing 2): (matrix)
- NT5M (5',3'-nucleotidase, mitochondrial): (matrix)
- NUDT2 (nudix hydrolase 2): (matrix)
- NUDT5 (nudix hydrolase 5)
- NUDT9 (nudix hydrolase 9): (matrix)
- PAICS (phosphoribosylaminoimidazole carboxylase and phosphoribosylaminoimidazolesuccinocarboxamide synthase): (matrix)
- SUCLA2 (succinate-CoA ligase ADP-forming subunit beta): (matrix)
- SUCLG1 (succinate-CoA ligase GDP/ADP-forming subunit alpha): (matrix)
- SUCLG2 (succinate-CoA ligase GDP-forming subunit beta): (matrix)
- TK2 (thymidine kinase 2): (matrix)

Parent terms: is a Nucleotide metabolism
